SPARC (secreted protein, acidic, cysteine-rich (osteonectin))
Signalling relations curated in SPIKE. Organism: Homo sapiens.

Upstream: MIR204 inhibits (-) SPARC. Real-Time RT-PCR [Lee 2010, PMID 20369013]
Upstream: MIR29C inhibits (-) SPARC [Sengupta 2008, PMID 18390668]
Upstream: MIR29A inhibits (-) SPARC. activity assay [Sengupta 2008, PMID 18390668]
Upstream: AP-1_I inhibits (-) SPARC by transcription regulation [Vial 2000, PMID 11042689] [Vial 2000, PMID 10777211]
Interacts with: PLAT (IP) [PMID 16189514]; COL1A1 (IP) [PMID 16189514]; COL2A1 (IP) [PMID 16189514]; TGFB1 (IP) [PMID 16189514]; TGM2 (IP) [PMID 16189514]; HSPG2 (IP) [PMID 16713569]; COL3A1 (IP) [PMID 16189514]